A biochemical reaction

Equation
Propanoyl-CoA + Succinate <=> Succinyl-CoA + Propanoate

Compounds
* Succinate (C00042, C4H6O4)
* Succinyl-CoA (C00091, C25H40N7O19P3S)
* Propanoyl-CoA (C00100, C24H40N7O17P3S)
* Propanoate (C00163, C3H6O2)

Pathways
* Propanoate metabolism (map00640)
* Metabolic pathways (map01100)

Name of this reaction: propionyl-CoA:succinate CoA transferase
KEGG reaction R11773

Enzymes
* propanoyl-CoA:succinate CoA transferase (EC 2.8.3.27)
* (EC 2.8.3.-)

Orthologs
* propionyl-CoA:succinyl-CoA transferase (scpC, K22214): E. coli scpC

Cross-references
* RHEA: 28013
